Possible resistance pathways to epidermal growth factor receptor blockade; gain of mutations in KRAS, BRAF, and PIK3CA and upregulation of other receptor tyrosine kinases
Oncogenic fingerprint of epidermal growth factor receptor pathway and emerging epidermal growth factor receptor blockade resistance in colorectal cancer. Zain A Sobani, et al. World J Clin Oncol. 2016 Oct 10;7(5):340-351. PMC5056326, Figure 2

Possible resistance pathways to epidermal growth factor receptor blockade; gain of mutations in KRAS, BRAF, and PIK3CA and upregulation of other receptor tyrosine kinases. EGFR: Epidermal growth factor receptor; mTOR: Mechanistic target of rapamycin; PI3KCA: Phosphotidylinositol-3-kinase.

Automatic matches of the figure's words to Homo sapiens gene names (unchecked): EGFR, PTEN, PI3, KRAS, BRAF, MTOR
